Pathway: CMP-3-deoxy-D-manno-octulosonate biosynthesis
Organism: Aeromonas salmonicida (strain A449)

Class: Nucleotide-sugar biosynthesis

Sub-pathway: CMP-3-deoxy-D-manno-octulosonate from 3-deoxy-D-manno-octulosonate and CTP
Step 1 of 1: 3-deoxy-manno-octulosonate cytidylyltransferase, gene kdsB (ASA_1554), UniProt A4SL70, EC 2.7.7.38
  3-deoxy-alpha-D-manno-oct-2-ulosonate + CTP = CMP-3-deoxy-beta-D-manno-octulosonate + diphosphate [RHEA:23448]
  Location: Cytoplasm
  Function: Activates KDO (a required 8-carbon sugar) for incorporation into bacterial lipopolysaccharide in Gram-negative bacteria.
  Evidence for the pathway: by sequence model
